Sensor kinase cusS (cusS, b0570, UniProt P77485)

Organism: Escherichia coli K-12 MG1655
EC: 2.7.13.3
Location: Cell inner membrane; Multi-pass membrane protein
General function: Involved in ATP binding
Specific function: Member of the two-component regulatory system cusS/cusR. Copper ion sensor. Could also be a silver ion sensor. Probably activates cusR by phosphorylation

Metabolites:
Adenosine triphosphate; ADP

Gene Ontology:
Component: cell part; integral to membrane; intrinsic to membrane; membrane; membrane part
Function: adenyl nucleotide binding; adenyl ribonucleotide binding; ATP binding; binding; catalytic activity; kinase activity; molecular transducer activity; nucleoside binding; protein histidine kinase activity; protein kinase activity; purine nucleoside binding; signal transducer activity; transferase activity; transferase activity, transferring phosphorus-containing groups; two-component sensor activity
Process: biological regulation; cellular metabolic process; metabolic process; multicellular organismal process; neurological system process; peptidyl-histidine phosphorylation; phosphate metabolic process; phosphorus metabolic process; phosphorylation; protein amino acid phosphorylation; regulation of biological process; regulation of cellular process; sensory perception; signal transduction; signal transmission; signaling process; system process; two-component signal transduction system (phosphorelay)

References:
PMID 9278503, PMID 15919996, PMID 11283292, PMID 16738553, PMID 11004187, PMID 8905232, PMID 11399769